Possible Homo sapiens genes, matched automatically to the figure's text: PRKCD, PRKCB, PRKD3, PRKCA, PIK3CD, PIK3CG, PIK3CA, PIK3CB, GPX7, GPX4, PIK3R3, PRKCZ, PRKCG, EIF2AK3, SOD3, GPX8, KEAP1, PRKCE, PRKCI, PRKCQ, PIK3R4, SOD2, PRKCH, PIK3R6, GPX5, GPX1, SOD1, GPX3, PIK3R5, GPX2, GPX6

Caption: Schematic of the Keap1–Nrf2–ARE pathway. (Modified from Ref. . Reprinted from Oncotarget, 8, X. Gao, B. Schottker, Reduction-oxidation pathways involved in cancer development: a systematic review of literature reviews, 51888-906, copyright 2017.).
Paper: Teaching the basics of reactive oxygen species and their relevance to cancer biology: Mitochondrial reactive oxygen species detection, redox signaling, and targeted therapies. Balaraman Kalyanaraman, et al. Redox Biol. 2018 May;15:347-362. PMC5756055, F15
Pathway figure: The Keap1–Nrf2–ARE pathway
